SynGO synapse annotation of Cttnbp2
GO-CAM causal activity model. Organism: Rattus norvegicus.
Rationale: CTTNBP2 regulates dendritic spine morphology and synaptic activity (Fig 4) by stabilizing the actin actin-binding protein cortactin (CTTN; SynGO ID 223) at synapses (Fig 5 and 7).. Experimental description: - overexpression constructs (myc tagged CTTNBP2 mutatnts) were generated from mouse cDNAs (see Table 1) - species of miRNA KD effect is **rat** (rat tissues) 9/3/2017 Pim: -species of cultured neurons (Fig.4,6,7) is **rat**. -Final annotation made against **rat**

Annotated activities:
1. activity of Cttnbp2 [RNAi, cell-based assay, confocal microscopy, direct assay, fluorescence recovery after photobleaching, over expression analysis, patch-clamp recording: PMID 22262902]
   part of: regulation of modification of postsynaptic actin cytoskeleton (occurs in glutamatergic synapse (part of hippocampal formation)) [PMID 22262902]

Gene products: Cttnbp2